Curated chemical-gene interactions, Comparative Toxicogenomics Database
Organism: Mus musculus

The compound results in decreased degradation of mRNA:
- Nos2 (PMID 22227475)

Interactions in context:
- [APP protein mutant form co-treated with PSEN1 protein mutant form] results in decreased abundance of the compound (PMID 39172838)
- IDO1 protein affects the reaction [[APP protein mutant form co-treated with PSEN1 protein mutant form] results in decreased abundance of the compound] (PMID 39172838)
- PF-06840003 inhibits the reaction [[APP protein mutant form co-treated with PSEN1 protein mutant form] results in decreased abundance of the compound] (PMID 39172838)
- IDH2 protein mutant form results in increased abundance of the compound (PMID 27469509)
- Triazines inhibits the reaction [IDH2 protein mutant form results in increased abundance of the compound] (PMID 27469509)
- the compound inhibits the reaction [Lipopolysaccharides results in increased phosphorylation of MAPK1 protein] (PMID 22227475)
- the compound inhibits the reaction [Lipopolysaccharides results in increased phosphorylation of MAPK3 protein] (PMID 22227475)
- [amyloid beta-protein (1-42) binds to MAPT protein] which results in decreased abundance of the compound (PMID 39172838)
- PF-06840003 inhibits the reaction [[amyloid beta-protein (1-42) binds to MAPT protein] which results in decreased abundance of the compound] (PMID 39172838)
- the compound inhibits the reaction [Lipopolysaccharides results in increased expression of NOS2 mRNA] (PMID 22227475)
- the compound inhibits the reaction [Lipopolysaccharides results in increased expression of NOS2 protein] (PMID 22227475)

Effects on cell and tissue processes:
- [Doxorubicin affects carbohydrate derivative metabolic process] which results in decreased abundance of the compound, in Heart (PMID 36100043)
- [sodium arsenite results in increased carbohydrate metabolic process] which results in increased abundance of the compound, in Liver (PMID 33933676)
- SQSTM1 protein affects the reaction [[sodium arsenite results in increased carbohydrate metabolic process] which results in increased abundance of the compound], in Liver (PMID 33933676)
- [1,3-butadiene affects glycolytic process] which results in increased abundance of the compound, in Lung (PMID 34648870)
- [[amyloid beta-protein (1-42) binds to MAPT protein] which affects glycolytic process] which results in decreased abundance of the compound, in Astrocytes, Cells, Cultured (PMID 39172838)
- [Kynurenine affects glycolytic process] which results in decreased abundance of the compound, in Astrocytes, Cells, Cultured (PMID 39172838)
- Kynurenine promotes the reaction [[[amyloid beta-protein (1-42) binds to MAPT protein] which affects glycolytic process] which results in decreased abundance of the compound], in Astrocytes, Cells, Cultured (PMID 39172838)

Compound: fructose-1,6-diphosphate (MeSH C029063)
